Synthesis of N-acyl amide natural products using a versatile adenylating biocatalyst †Electronic supplementary information (ESI) available: Experimental section with enzyme isolation, biocatalysis methods, HPLC, MS and NMR analysis. See DOI: 10.1039/c9md00063a
Synthesis of N-acyl amide natural products using a versatile adenylating biocatalyst †Electronic supplementary information (ESI) available: Experimental section with enzyme isolation, biocatalysis methods, HPLC, MS and NMR analysis. See DOI: 10.1039/c9md00063a . Piera M. Marchetti, et al. Medchemcomm. 2019 Jul 1;10(7):1192-1196. PMC6677021, F1

. The tambjamine YP1 retrobiosynthetic pathway, showing the two convergent routes (MBC and C12 amine) involved in biosynthesis and ligation. Highlighted are the 11 enzymes encoded in the tam cluster that catalyse reactions in the pathway.
